Organism: Homo sapiens
Source: CollecTRI2
Regulator class: DNA-binding transcription factor
Content: signed links from curated resources and from text mining of abstracts (ExTRI2); counts in brackets are statements of an increase or a decrease

Activated targets (9):
- SOX9 (SRY-box transcription factor 9): ExTRI2 (2 up, 0 down); PMID 28059449
- LUM (lumican): ExTRI2 (2 up, 0 down); PMID 28059449
- UCP1 (uncoupling protein 1): ExTRI2 (3 up, 0 down); PMID 33776928, 28988979
- EPYC (epiphycan): ExTRI2 (2 up, 0 down); PMID 28059449
- NOS2 (nitric oxide synthase 2): ExTRI2; PMID 37804762
- GATA4 (GATA binding protein 4): ExTRI2; PMID 36497174
- TBX5 (T-box transcription factor 5): ExTRI2; PMID 36497174
- WNT5A (Wnt family member 5A): ExTRI2; PMID 36773339
- GJA5 (gap junction protein alpha 5): ExTRI2, GOA, NTNU Curated (6 up, 0 down); PMID 21825130, 26429810, 26786475

Repressed targets (8):
- MNX1 (motor neuron and pancreas homeobox 1): ExTRI2; PMID 15201216
- BMP10 (bone morphogenetic protein 10): ExTRI2; PMID 22992950
- GJA1 (gap junction protein alpha 1): ExTRI2, GOA, SIGNOR, NTNU Curated (0 up, 7 down); PMID 21825130, 26786475
- KCND2 (potassium voltage-gated channel subfamily D member 2): ExTRI2 (1 up, 1 down); PMID 16412459, 18815185
- SCN5A (sodium voltage-gated channel alpha subunit 5): ExTRI2 (1 up, 1 down); PMID 26429810, 22992950
- GATA2 (GATA binding protein 2): ExTRI2; PMID 35328612
- GATA1 (GATA binding protein 1): ExTRI2; PMID 35328612
- INHBB (inhibin subunit beta B): ExTRI2; PMID 6550758

Targets with no sign in the literature, given a positive sign by the database's default rules (5):
- FTO (FTO alpha-ketoglutarate dependent dioxygenase): ExTRI2; PMID 26340902
- GDF5 (growth differentiation factor 5): ExTRI2; PMID 30258285
- GPT (glutamic--pyruvic transaminase): ExTRI2; PMID 28316138
- POMC (proopiomelanocortin): ExTRI2; PMID 30522931
- SST (somatostatin): ExTRI2; PMID 30258285

Regulator: IRX3 (iroquois homeobox 3)
